Curated chemical-gene interactions, Comparative Toxicogenomics Database
Organism: organism not stated

The compound results in decreased activity of protein:
- ACHE (PMID 19356307)
- HMGCR (PMID 8169651)

Effects on cell and tissue processes:
- the compound affects cholesterol biosynthetic process, in Liver (PMID 8169651)
- [the compound affects cholesterol biosynthetic process] which results in decreased abundance of Cholesterol, in Serum (PMID 8169651)
- the compound results in increased negative regulation of cell population proliferation, in Cells (PMID 30662405)

Compound: perillyl alcohol (MeSH C032208)
